RHEA:69755: benzylmalonyl-CoA dehydrogenase

Enzyme classification: EC 1.3.3.17, benzylmalonyl-CoA dehydrogenase
Equation: (2-aminobenzyl)malonyl-CoA + O2 + H(+) = (E)-2-aminocinnamoyl-CoA + H2O2 + CO2
Left side:
- (2-aminobenzyl)malonyl-CoA [(2-aminobenzyl)malonyl-CoA(5−)]: CHEBI:188442; formula C31H40N8O19P3S, charge -5; SMILES CC(C)(COP(=O)([O-])OP(=O)([O-])OC[C@H]1O[C@@H](n2cnc3c(N)ncnc32)[C@H](O)[C@@H]1OP(=O)([O-])[O-])[C@@H](O)C(=O)NCCC(=O)NCCSC(=O)C(Cc1ccccc1N)C(=O)[O-]
- O2 [dioxygen]: CHEBI:15379; formula O2, charge 0; SMILES O=O
- H(+) [hydron]: CHEBI:15378; formula H, charge 1; SMILES [H+]
Right side:
- (E)-2-aminocinnamoyl-CoA [(E)-2-aminocinnamoyl-CoA(4−)]: CHEBI:188443; formula C30H39N8O17P3S, charge -4; SMILES CC(C)(COP(=O)([O-])OP(=O)([O-])OC[C@H]1O[C@@H](n2cnc3c(N)ncnc32)[C@H](O)[C@@H]1OP(=O)([O-])[O-])[C@@H](O)C(=O)NCCC(=O)NCCSC(=O)/C=C/c1ccccc1N
- H2O2 [hydrogen peroxide]: CHEBI:16240; formula H2O2, charge 0; SMILES OO
- CO2 [carbon dioxide]: CHEBI:16526; formula CO2, charge 0; SMILES O=C=O
Reaction SMILES (left to right): CC(C)(COP(=O)([O-])OP(=O)([O-])OC[C@H]1O[C@@H](N2C=NC3=C2N=CN=C3N)[C@H](O)[C@@H]1OP(=O)([O-])[O-])[C@@H](O)C(=O)NCCC(=O)NCCSC(=O)C(CC1=CC=CC=C1N)C(=O)[O-].O=O.[H+]>>CC(C)(COP(=O)([O-])OP(=O)([O-])OC[C@H]1O[C@@H](N2C=NC3=C2N=CN=C3N)[C@H](O)[C@@H]1OP(=O)([O-])[O-])[C@@H](O)C(=O)NCCC(=O)NCCSC(=O)/C=C/C1=CC=CC=C1N.[H]OO[H].O=C=O
Status: approved, chemically balanced.

Enzymes curated in Swiss-Prot (1 proteins, 1 organisms):
- Aromatoleum aromaticum (strain DSM 19018 / LMG 30748 / EbN1) (Azoarcus sp. (strain EbN1)): iaaF, Benzylmalonyl-CoA dehydrogenase (Q5P5Z9; physiological direction left-to-right; curator inference; PMID:34059946)

Literature: PMID:34059946
